A compound

[Properties]
  Formula: C17H24O5
  Exact mass: 308.1624
  Mol weight: 308.37

[Classification]
  Phytochemical compounds > Terpenoids > Sesquiterpenoids (C15) > Pseudoguaianolide

Name of this compound: Inulicin
KEGG compound C09483

[Cross-references]
  CAS: 33627-41-7
  PubChem: 11674
  ChEBI: 5942
  KNApSAcK: C00003305
  J-GLOBAL: J18.899I
